7-oxoglycolithocholate (cpd37754) in ModelSEED biochemistry

formula C26H40NO5, charge -1; SMILES C[C@H](CCC(=O)NCC(=O)[O-])[C@H]1CC[C@H]2[C@@H]3C(=O)C[C@@H]4C[C@H](O)CC[C@]4(C)[C@H]3CC[C@]12C; InChIKey MOZIKWXTNVWDAB-JPNWVCBHSA-M

Synonyms: N-(3alpha-hydroxy-7-oxo-5beta-cholan-24-oyl)glycinate; {[(3alpha,5beta)-3-hydroxy-7,24-dioxocholan-24-yl]amino}acetate

ChEBI 137818

Formed in:
- NAD + Chenodeoxyglycocholate <=> NADH + H+ + 7-oxoglycolithocholate (rxn53581)
- NADP + Chenodeoxyglycocholate <=> NADPH + H+ + 7-oxoglycolithocholate (rxn55778)
- NADP + glycoursodeoxycholate <=> NADPH + H+ + 7-oxoglycolithocholate (rxn56636)